Coa8 (MGI:MGI:1915270)
GO-CAM causal activity model. Organism: Mus musculus.

Annotated activities:
- Coa8 has no recorded molecular function [GO_REF:0000015]
- Coa8 acts causally upstream of or within intrinsic apoptotic signaling pathway (occurs in smooth muscle cell) [PMID 16782708]
Other statements:
- Coa8 (located in mitochondrion (part of smooth muscle cell; part of thoracic aorta)) [PMID 16782708]
- Coa8 (located in mitochondrion) [PMID 18614015]